# Imipenem resistance, repression of porin OprD
KEGG module M00745
Class: Signature modules > Gene set > Drug resistance

[Required orthologs, block by block]
Step 1: [two-component system, OmpR family, sensor kinase ParS (parS, K18072), then two-component system, OmpR family, response regulator ParR (parR, K18073)] or [two-component system, OmpR family, heavy metal sensor histidine kinase CusS (cusS, copS, K07644), then two-component system, OmpR family, copper resistance phosphate regulon response regulator CusR (cusR, copR, K07665)] or LysR family transcriptional regulator, mexEF-oprN operon transcriptional activator (mexT, K18297) Genes: E. coli cusS, cusR.
Step 2: imipenem/basic amino acid-specific outer membrane pore (oprD, K18093)

[Logical definition]
(K18072 K18073),(K07644 K07665),K18297 K18093

[Organisms with the complete set]
- 250 genomes: Bacteria 250
- Including Metapseudomonas resinovorans, Metapseudomonas furukawaii, Metapseudomonas otitidis, Metapseudomonas lalkuanensis, Pseudomonas aeruginosa PAO1, Pseudomonas aeruginosa PAO1-VE13

[Comment]
- Resistance mechanism: decrease in the production of OprD porin which is involved in the entry of carbapenem antibiotics like imipenem

[References]
- Perron K et al. CzcR-CzcS, a two-component system involved in heavy metal and carbapenem resistance in Pseudomonas aeruginosa. J Biol Chem 279:8761-8 (2004) doi:10.1074/jbc.M312080200
- Fernandez L and Hancock RE. Adaptive and mutational resistance: role of porins and efflux pumps in drug resistance. Clin Microbiol Rev 25:661-81 (2012) doi:10.1128/CMR.00043-12
- Caille O et al. A copper-activated two-component system interacts with zinc and imipenem resistance in Pseudomonas aeruginosa. J Bacteriol 189:4561-8 (2007) doi:10.1128/JB.00095-07
